A KEGG ortholog group

Functional classification
- KEGG Orthology (KO) > Brite Hierarchies > Protein families: signaling and cellular processes > Domain-containing proteins not elsewhere classified
- Domain-containing proteins not elsewhere classified > PDZ domain-containing proteins > Other PDZ domain-containing proteins

The ortholog described above: PDZ domain-containing protein 4
KEGG ortholog K24056
Symbol: PDZD4

Genes in model organisms
- Homo sapiens (human): PDZD4
- Mus musculus (house mouse): Pdzd4
- Rattus norvegicus (rat): Pdzd4
- Danio rerio (zebrafish): 100001805, pdzd4

References
- Nagayama S et al. Identification of PDZK4, a novel human gene with PDZ domains, that is upregulated in synovial sarcomas. Oncogene 23:5551-7 (2004) doi:10.1038/sj.onc.1207710
